Possible Homo sapiens genes, matched automatically to the figure's text: ATF4, ATP2B1, SCN4B, ATP2B2, SLC8A2, POPDC1, SLC8A3, POPDC2, ADRB2, GNAS, CAMK2B, CAMK2A, PIK3R5, AKT2, AKT3, PIK3R6, PRKACA, RAPGEF3, PRKACB, RAPGEF4, BCL2, MYH7, MYH6, MYB, CALM2, CALM3, CALML3, RYR2, ATP2A2, ATP2A3, PLN, RPS6KA5, PLCB2, PLCB4, GNAQ, AGT, TNNI3, TNNT2, TPM4, CACNA2D2, CACNB3, CACNA2D3, CACNB2, CACNB4, MYL2, PPP2R2A, PPP2CA, PPP2CB, PPP2R2D, PPP2R3C, PPP2R3A, PPP2R2B, PPP2R5B, PPP2R5A, PPP2R5C, PPP2R5D

Caption: Regulated genes in the Adrenergic signaling in cardiomyocyte KEGG-constructed pathway. Owing to space constraints, several genes sharing the same position in the pathway were grouped into blocks of genes presented in panels. Regulated genes: Adcy1/4/5 (adenylate cyclase 1/4/5), Akt1/3 (thymoma viral proto-oncogene 1/3), Atf6b (activating transcription factor 6 beta), Atp1a3 (ATPase, Na+/K+ transporting, alpha 3 polypeptides), Bcl2 (B cell leukemia/lymphoma 2), Cacnb2 (calcium channel, voltage-dependent, beta 2 subunit), Calm3 (calmodulin 3), Crem (cAMP responsive element modulator), Fxyd2 (FXYD domain-containing ion transport regulator 2), Mapk1 (mitogen-activated protein kinase 1), Myh6/7 (myosin, heavy polypeptide 6, cardiac muscle, alpha/7, cardiac muscle, beta), Myl2/4 (myosin, light polypeptide 2/4), Ppp2r2a/5a (protein phosphatase 2, regulatory subunit B, alpha/regulatory subunit B’, alpha), Prkaca (protein kinase, cAMP-dependent, catalytic, alpha), Prkca (protein kinase C, alpha), Scn1b (sodium channel, voltage-gated, type I, beta), Scn5a (sodium channel, voltage-gated, type V, alpha), Tpm1/2 (tropomyosin 1 alpha/2 beta)
Paper: Low-Salt Diet Regulates the Metabolic and Signal Transduction Genomic Fabrics, and Remodels the Cardiac Normal and Chronic Pathological Pathways. Dumitru A. Iacobas, et al. Curr Issues Mol Biol. 2024 Mar;46(3). PMC10969083, F4
Pathway figure: Regulated genes in the Adrenergic signaling in cardiomyocyte KEGG-constructed pathway
